Caption: Disturbance of the urea and tricarboxylic acid (TCA) cycle metabolic pathway after metalaxyl and metalaxyl-M treatment.
Paper: Effects of the Chiral Fungicides Metalaxyl and Metalaxyl-M on the Earthworm Eisenia fetida as Determined by 1H-NMR-Based Untargeted Metabolomics. Renke Zhang, et al. Molecules. 2019 Apr;24(7):1293. PMC6479362, F5
Pathway figure: Disturbance of the urea and tricarboxylic acid (TCA) cycle metabolic pathway after metalaxyl and metalaxyl-M treatment
